Innate immune response during urinary tract infection and pyelonephritis
The innate immune response during urinary tract infection and pyelonephritis. John David Spencer, et al. Pediatr Nephrol. ;29(7):1139-1149. PMC3800267, F2

Activation of TLRs expressed on the cell membrane by a bacterial ligand sets in motion a series of processes that leads to the release of inflammatory chemokines, cytokines and AMPs [,].

Possible Homo sapiens genes, matched automatically to the figure's text: IRF6, CD14, NDUFA2, TLR4, NFKB1, CREB1, CREB3, CREB5, CREB3L1, CREB3L2, CREB3L3, CREB3L4, CREM, ATF1, ATF2, CXCL10, CXCL11, CXCL12, CXCL13, CXCL14, CXCL9, PF4, CXCL1, CXCL2, CXCL3, CXCL5, CXCL6, CXCL8, PPBP, ADSL
